Regulon: PhhR regulon
Organism: Pseudomonas entomophila L48
Source: RegPrecise 3
Regulator type: Transcription factor
Regulation mode: activator (repressor)
Size: 4 genes in 2 operons
Method: comparative genomics reconstruction; positions are relative to the first gene's start codon
Biological process: Aromatic amino acid metabolism
Effector: Tyrosine; Phenylalanine
Regulator family: TyrR
Regulator locus tag: PSEEN4432
Regulog: PhhR - Pseudomonadaceae

Regulated operons:
Operon phhR
  Sites: TTGTAACGATAATTTTACAA at -138 (score 5.4); TTGTCAGCTTATCTTTACGA at -65 (score 5.2)
  phhR (PSEEN3891): Phenylalanine degradation transcriptional activator, TyrR family
Operon phhA-phhB-phhC
  Sites: TCGTAAAGATAAGCTGACAA at -210 (score 5.2); TTGTAAAATTATCGTTACAA at -137 (score 5.4)
  phhA (PSEEN3892): Phenylalanine-4-hydroxylase (EC 1.14.16.1)
  phhB (PSEEN3893): Pterin-4-alpha-carbinolamine dehydratase (EC 4.2.1.96)
  phhC (PSEEN3894): Aromatic-amino-acid aminotransferase (EC 2.6.1.57)
